# epiandrosterone:NAD+ oxidoreductase
KEGG reaction R09956

Equation
Epiandrosterone + NAD+ <=> 5alpha-Androstane-3,17-dione + NADH + H+

Compounds
NAD+ (C00003, C21H28N7O14P2)
NADH (C00004, C21H29N7O14P2)
H+ (C00080, H)
5alpha-Androstane-3,17-dione (C00674, C19H28O2)
Epiandrosterone (C07635, C19H30O2)

Substrate-product pairs
NAD+ / NADH (RC00001)
5alpha-Androstane-3,17-dione / Epiandrosterone (RC00144)

Pathways
Steroid degradation (map00984)
Microbial metabolism in diverse environments (map01120)

Enzymes
3(or 17)beta-hydroxysteroid dehydrogenase (EC 1.1.1.51)

Orthologs
3(or 17)beta-hydroxysteroid dehydrogenase (K05296)
